Ortholog: Morbillivirus hemagglutinin glycoprotein
KEGG ortholog K19378
Symbol: H

Pathways
- Viral genome structure (map03230)
- Virion - Ebolavirus, Lyssavirus and Morbillivirus (map03265)
- IgSF CAM signaling (map04517)
- Measles (map05162)

Networks
- Measles virus (MV) (nt06169)
- TCR/BCR signaling (nt06537)
- MV F/H to CD28-PI3K signaling pathway (N00684)

Functional classification
- KEGG Orthology (KO) > Brite Hierarchies > Viral protein families > Viral proteins
- Viral proteins > -ssRNA viruses > Measles virus
- Virus entry [br03220.html] > Viral entry protein - human receptor protein interactions

References
- Tahara M et al. Functional and structural characterization of neutralizing epitopes of measles virus hemagglutinin protein. J Virol 87:666-75 (2013) doi:10.1128/JVI.02033-12
- Zhang X et al. Structure of measles virus hemagglutinin bound to its epithelial receptor nectin-4. Nat Struct Mol Biol 20:67-72 (2013) doi:10.1038/nsmb.2432
